GRM6 (glutamate receptor, metabotropic 6)
Signalling relations curated in SPIKE. Organism: Homo sapiens.

Member of: GLUTAMATE receptors (family)